Long-chain acyl-CoA (cpd12196) in ModelSEED biochemistry

formula C24H36N7O17P3S, charge -4, mass 820.0

KEGG C02843

Formed in:
- NADP + CoA + Long-chain aldehyde <=> NADPH + Long-chain acyl-CoA (rxn06192, EC 1.2.1.50)
- NADH [inside] + NADPH [inside] + Acetyl-CoA [outside] + H+ [inside] + Malonyl-CoA [inside] <=> NAD [inside] + NADP [inside] + CoA [outside] + CO2 [inside] + Long-chain acyl-CoA [outside] (rxn06878, EC 2.3.1.86)
- C26-CoA <=> Long-chain acyl-CoA (rxn13023)
- NADH + NADPH + Acetyl-CoA + H+ + Malonyl-CoA <=> H2O + NAD + NADP + CoA + CO2 + Long-chain acyl-CoA (rxn15530, EC 2.3.1.86)
- NADPH + 2 H+ + trans-2-Enoyl-CoA <=> NADP + Long-chain acyl-CoA (rxn16287, EC 1.3.1.-)
- 2 NADPH + Acetyl-CoA + 4 H+ + Malonyl-CoA <=> H2O + 2 NADP + CoA + CO2 + Long-chain acyl-CoA (rxn39491)
Consumed in:
- Sphinganine + Long-chain acyl-CoA <=> CoA + Ceramide (rxn13020)
- Phytosphingosine + Long-chain acyl-CoA <=> CoA + Ceramide II (rxn13021)
- H2O + Long-chain acyl-CoA <=> CoA + 2 H+ + Higher fatty acid (rxn16288, EC 3.1.2.2)
- 2 NADPH + 2 H+ + Long-chain acyl-CoA <=> 2 NADP + CoA + 1-Alcohol (rxn16312, EC 1.2.1.-)
- Long-chain acyl-CoA <=> Wax ester (rxn16316, EC 2.3.1.20)
- 2 NADPH + 2 H+ + Long-chain acyl-CoA <=> 2 NADP + CoA + Long-chain alcohol (rxn40006, EC 1.2.1.84)